SynGO synapse annotation of Dbnl
Organism: Rattus norvegicus
Type: Gene Ontology causal activity model
Rationale: Fig.1: "Expression of Abp1 full length and fragments thereof containing the F-actin binding domains induce increased spine length" Fig.2: "Abp1 overexpression results predominantly in elongation of mushroom-type spines" Fig.3: "Effects of full-length Abp1 and actin interaction domains of Abp1 on the density of mushroom-shaped spines and synapses" Fig.4: "Overexpression of Abp1 fragments encompassing the C-terminal SH3 domain highly significantly decreases the density of mushroom spines" Fig.5: "RNAi-based reduction of Abp1 expression levels reduces the densities of mushroom spines and synapses on hippocampal neurons" Fig.7: "Abp1 and ProSAP1 or ProSAP2 coexpression leads to highly branched and complex spines with multiple enlarged spine heads" Discussion: ". Abp1 is not only able to link dynamic actin fibers to ProSAP/Shank proteins and to stabilize actin filaments (Fig. 12A,B), but it is also able to link the SH3 domain interaction partners of the WASP superfamily of Arp2/3 complex activators with F-actin and to activate N-WASP. This leads to Abp1-controlled Arp2/3 complex-mediated nucleation of actin filaments in the microenvironment of the actin- and ProSAP/Shank-rich PSD. Formation of new actin filaments then provides even more Abp1 attachment sides, because Abp1 prefers freshly polymerized actin filaments (Kessels et al., 2000). ". Experimental description: - Overexpressed Dbnl; Abp1; Sh3p7 is of mouse species (traced back to PMID:): ' pGAT2-mAbp1 " - Neurons are rat: "RNA interference (RNAi) constructs directed against rat Abp1,"

Annotated activities:
1. structural constituent of postsynaptic actin cytoskeleton, enabled by Dbnl [PMID 18829961]
   occurs in: glutamatergic synapse (part of hippocampal formation) [PMID 18829961]

Gene products: Dbnl